Purine and Pyrimidine Biosynthesis in Shigella flexneri 2002017
Subsystem of iSFxv_1172, a genome-scale metabolic model of Shigella flexneri 2002017. It holds 26 reactions and 22 genes.

reaction | equation | compartment | EC | gene rule | PMID
AIRC3: Phosphoribosylaminoimidazole carboxylase (mutase rxn) | 5-amino-1-(5-phospho-D-ribosyl)imidazole-4-carboxylate <-> 5-phosphoribosyl-5-carboxyaminoimidazole | cytosol | 5.4.99.18 | purE | -
ASPCT: Aspartate carbamoyltransferase | L-Aspartate + Carbamoyl phosphate -> N-Carbamoyl-L-aspartate + H+ + Phosphate | cytosol | 2.1.3.2 | (pyrI and pyrB) or pyrB | -
DHORTS: Dihydroorotase | (S)-Dihydroorotate + H2O <-> N-Carbamoyl-L-aspartate + H+ | cytosol | 3.5.2.3 | pyrC | -
CTPS2: CTP synthase (glutamine) | ATP + L-Glutamine + H2O + UTP -> ADP + CTP + L-Glutamate + 2 H+ + Phosphate | cytosol | 6.3.4.2 | pyrG | -
DHORD2: Dihydoorotic acid dehydrogenase (quinone8) | (S)-Dihydroorotate + Ubiquinone-8 -> Orotate + Ubiquinol-8 | cytosol | - | pyrD | -
ORPT: Orotate phosphoribosyltransferase | Orotidine 5'-phosphate + Diphosphate <-> Orotate + 5-Phospho-alpha-D-ribose 1-diphosphate | cytosol | 2.4.2.10 | pyrE | -
GLUPRT: Glutamine phosphoribosyldiphosphate amidotransferase | L-Glutamine + H2O + 5-Phospho-alpha-D-ribose 1-diphosphate -> L-Glutamate + Diphosphate + 5-Phospho-beta-D-ribosylamine | cytosol | 2.4.2.14 | purF | -
PRAGSr: Phosphoribosylglycinamide synthase | ATP + Glycine + 5-Phospho-beta-D-ribosylamine <-> ADP + N1-(5-Phospho-D-ribosyl)glycinamide + H+ + Phosphate | cytosol | 6.3.4.13 | purD | -
GARFT: Phosphoribosylglycinamide formyltransferase | 10-Formyltetrahydrofolate + N1-(5-Phospho-D-ribosyl)glycinamide <-> N2-Formyl-N1-(5-phospho-D-ribosyl)glycinamide + H+ + 5,6,7,8-Tetrahydrofolate | cytosol | 2.1.2.2 | purN | -
PRFGS: Phosphoribosylformylglycinamidine synthase | ATP + N2-Formyl-N1-(5-phospho-D-ribosyl)glycinamide + L-Glutamine + H2O -> ADP + 2-(Formamido)-N1-(5-phospho-D-ribosyl)acetamidine + L-Glutamate + H+ + Phosphate | cytosol | 6.3.5.3 | purL | -
PRAIS: Phosphoribosylaminoimidazole synthase | ATP + 2-(Formamido)-N1-(5-phospho-D-ribosyl)acetamidine -> ADP + 5-amino-1-(5-phospho-D-ribosyl)imidazole + 2 H+ + Phosphate | cytosol | 6.3.3.1 | purM | -
AIRC2: Phosphoribosylaminoimidazole carboxylase | 5-amino-1-(5-phospho-D-ribosyl)imidazole + ATP + Bicarbonate -> 5-phosphoribosyl-5-carboxyaminoimidazole + ADP + H+ + Phosphate | cytosol | 6.3.4.18 | purK | -
AICART: Phosphoribosylaminoimidazolecarboxamide formyltransferase | 10-Formyltetrahydrofolate + 5-Amino-1-(5-Phospho-D-ribosyl)imidazole-4-carboxamide <-> 5-Formamido-1-(5-phospho-D-ribosyl)imidazole-4-carboxamide + 5,6,7,8-Tetrahydrofolate | cytosol | 2.1.2.3 | purH | -
IMPC: IMP cyclohydrolase | H2O + IMP <-> 5-Formamido-1-(5-phospho-D-ribosyl)imidazole-4-carboxamide | cytosol | 2.1.2.3, 3.5.4.10 | purH | -
GART: GAR transformylase-T | ATP + Formate + N1-(5-Phospho-D-ribosyl)glycinamide -> ADP + N2-Formyl-N1-(5-phospho-D-ribosyl)glycinamide + H+ + Phosphate | cytosol | 2.1.2.- | purT | -
DHORD5: Dihydroorotic acid (menaquinone-8) | (S)-Dihydroorotate + Menaquinone 8 -> Menaquinol 8 + Orotate | cytosol | - | pyrD | -
OMPDC: Orotidine-5'-phosphate decarboxylase | H+ + Orotidine 5'-phosphate -> CO2 + UMP | cytosol | 4.1.1.23 | pyrF | -
PRASCSi_copy1: Phosphoribosylaminoimidazolesuccinocarboxamide synthase | 5-amino-1-(5-phospho-D-ribosyl)imidazole-4-carboxylate + L-Aspartate + ATP -> (S)-2-[5-Amino-1-(5-phospho-D-ribosyl)imidazole-4-carboxamido]succinate + ADP + H+ + Phosphate | cytosol | 6.3.2.6 | purC | -
ADSL2r: Adenylosuccinate lyase | (S)-2-[5-Amino-1-(5-phospho-D-ribosyl)imidazole-4-carboxamido]succinate <-> 5-Amino-1-(5-Phospho-D-ribosyl)imidazole-4-carboxamide + Fumarate | cytosol | 4.3.2.2 | purB | -
ADSL1r: Adenylsuccinate lyase | N6-(1,2-Dicarboxyethyl)-AMP <-> AMP + Fumarate | cytosol | 4.3.2.2 | purB | -
DHORDfum: Fumarate dependent DHORD | (S)-Dihydroorotate + Fumarate -> Orotate + Succinate | cytosol | 1.3.98.1 | - | -
PRASCSi_copy2: Phosphoribosylaminoimidazolesuccinocarboxamide synthase | 5-amino-1-(5-phospho-D-ribosyl)imidazole-4-carboxylate + L-Aspartate + ATP <-> (S)-2-[5-Amino-1-(5-phospho-D-ribosyl)imidazole-4-carboxamido]succinate + ADP + H+ + Phosphate | cytosol | 6.3.2.6 | purC | -
ADSS: Adenylosuccinate synthase | L-Aspartate + GTP + IMP -> N6-(1,2-Dicarboxyethyl)-AMP + GDP + 2 H+ + Phosphate | cytosol | 6.3.4.4 | purA | -
GMPR: GMP reductase | GMP + 2 H+ + NADPH -> IMP + NADP+ + Ammonium | cytosol | 1.7.1.7 | guaC | -
IMPD: IMP dehydrogenase | H2O + IMP + NAD+ -> H+ + NADH + Xanthosine 5'-phosphate | cytosol | 1.1.1.205 | guaB | -
GMPS2: GMP synthase | ATP + L-Glutamine + H2O + Xanthosine 5'-phosphate -> AMP + L-Glutamate + GMP + 2 H+ + Diphosphate | cytosol | 6.3.5.2 | guaA | -

Genes: purB, purA, purH, purK, purE, pyrI, pyrB, pyrG, pyrD, pyrC, purN, purT, purF, guaC, guaA, guaB, pyrF, pyrE, purL, purD, purM, purC